C2 and RasGAP domain containing
Organism: Homo sapiens
Source: HGNC, mainclass

Members (10):
1. DAB2IP, RASA1, RASA2, RASA3, RASA4, RASA4B, RASAL1, RASAL2, RASAL3, SYNGAP1